Automatic matches of the figure's words to Homo sapiens gene names (unchecked): ADCY7, ADCY4, ADCY8, ADCY9, ADCY6, MAPK1, MAPK3, ADCY1, ADCY10, ADCY3, ADCY5, ADCY2

Caption: Proposed MasR signaling mechanisms. The MasR has constitutive activity toward reduction of cAMP levels. This effect is mediated by receptor coupling to Gαi adenylyl cyclase signaling pathway. MasR putative ligands [Ang-(1–7) and AVE 0991] amplify MasR activity. In addition to modulation of cAMP, the MasR attenuates Ang-(1–7)-induced ERK1/2 phosphorylation mediated by AT1R.
Paper: Participation of Gαi-Adenylate Cyclase and ERK1/2 in Mas Receptor Signaling Pathways. Valeria Burghi, et al. Front Pharmacol. 2019;10:146. PMC6395383, F7
Pathway figure: Proposed MasR signaling mechanisms
